S-(2-succino)-L-cysteine + acetyl-CoA = N-acetyl-S-(2-succino)-L-cysteine + CoA + H(+)
Rhea reaction RHEA:61440

Participants:
- S-(2-succino)-L-cysteine [S-succinyl-L-cysteine(2−)]: CHEBI:143133; formula C7H9NO6S, charge -2; SMILES [NH3+][C@@H](CSC(CC(=O)[O-])C(=O)[O-])C(=O)[O-]
- acetyl-CoA [acetyl-CoA(4−)]: CHEBI:57288; formula C23H34N7O17P3S, charge -4; SMILES CC(=O)SCCNC(=O)CCNC(=O)[C@H](O)C(C)(C)COP(=O)([O-])OP(=O)([O-])OC[C@H]1O[C@@H](n2cnc3c(N)ncnc32)[C@H](O)[C@@H]1OP(=O)([O-])[O-]
- N-acetyl-S-(2-succino)-L-cysteine [N-acetyl-S-(2-succino)-L-cysteine(3−)]: CHEBI:144658; formula C9H10NO7S, charge -3; SMILES CC(=O)N[C@@H](CSC(CC(=O)[O-])C(=O)[O-])C(=O)[O-]
- CoA [coenzyme A(4−)]: CHEBI:57287; formula C21H32N7O16P3S, charge -4; SMILES CC(C)(COP(=O)([O-])OP(=O)([O-])OC[C@H]1O[C@@H](n2cnc3c(N)ncnc32)[C@H](O)[C@@H]1OP(=O)([O-])[O-])[C@@H](O)C(=O)NCCC(=O)NCCS
- H(+) [hydron]: CHEBI:15378; formula H, charge 1; SMILES [H+]
Reaction SMILES (left to right): [NH3+][C@@H](CSC(CC(=O)[O-])C(=O)[O-])C(=O)[O-].CC(=O)SCCNC(=O)CCNC(=O)[C@H](O)C(C)(C)COP(=O)([O-])OP(=O)([O-])OC[C@H]1O[C@@H](N2C=NC3=C2N=CN=C3N)[C@H](O)[C@@H]1OP(=O)([O-])[O-]>>CC(=O)N[C@@H](CSC(CC(=O)[O-])C(=O)[O-])C(=O)[O-].CC(C)(COP(=O)([O-])OP(=O)([O-])OC[C@H]1O[C@@H](N2C=NC3=C2N=CN=C3N)[C@H](O)[C@@H]1OP(=O)([O-])[O-])[C@@H](O)C(=O)NCCC(=O)NCCS.[H+]
Status: approved, chemically balanced.

Enzymes curated in Swiss-Prot (1 proteins, 1 organisms):
- Bacillus subtilis (strain 168): scmL, S-(2-succino)cysteine N-acetyltransferase (P54951; experimental; PMID:29626092)

Literature: PMID:29626092
